A compound

[Properties]
Formula: C19H23R

[Reactions]
Carotenoid beta-end group + 2 Acceptor <=> this compound + 2 Reduced acceptor (R12116, EC 1.3.99.40)

The compound described above: Carotenoid chi-end group
KEGG compound C21917

[Comment]
Generic compound in reaction hierarchy
